3-(4-Amino-5-cyclopropylpyrimidine-2-yl)-1-(2-fluorobenzyl)-1H-pyrazolo(3,4-b)pyridine
Homo sapiens, Comparative Toxicogenomics Database, MeSH C423582

3-(4-Amino-5-cyclopropylpyrimidine-2-yl)-1-(2-fluorobenzyl)-1H-pyrazolo(3,4-b)pyridine results in increased phosphorylation of protein:
- MAPK1, MAPK3 (PMID 24814888)

Interactions in context:
- 3-(4-Amino-5-cyclopropylpyrimidine-2-yl)-1-(2-fluorobenzyl)-1H-pyrazolo(3,4-b)pyridine promotes the reaction [dicyanocobinamide results in increased activity of [GUCY1A1 protein binds to GUCY1B1 protein]] (PMID 22171090)
- 3-(4-Amino-5-cyclopropylpyrimidine-2-yl)-1-(2-fluorobenzyl)-1H-pyrazolo(3,4-b)pyridine promotes the reaction [Vitamin B 12 results in increased activity of [GUCY1A1 protein binds to GUCY1B1 protein]] (PMID 22171090)
- 3-(4-Amino-5-cyclopropylpyrimidine-2-yl)-1-(2-fluorobenzyl)-1H-pyrazolo(3,4-b)pyridine results in increased activity of [GUCY1A1 protein binds to GUCY1B1 protein] (PMID 22171090)
- dicyanocobinamide promotes the reaction [3-(4-Amino-5-cyclopropylpyrimidine-2-yl)-1-(2-fluorobenzyl)-1H-pyrazolo(3,4-b)pyridine results in increased activity of [GUCY1A1 protein binds to GUCY1B1 protein]] (PMID 22171090)

Effects on cell and tissue processes:
- 3-(4-Amino-5-cyclopropylpyrimidine-2-yl)-1-(2-fluorobenzyl)-1H-pyrazolo(3,4-b)pyridine results in increased cell migration, in Human Umbilical Vein Endothelial Cells (PMID 24814888)
- 3-(4-Amino-5-cyclopropylpyrimidine-2-yl)-1-(2-fluorobenzyl)-1H-pyrazolo(3,4-b)pyridine results in increased positive regulation of blood vessel endothelial cell migration, in Human Umbilical Vein Endothelial Cells (PMID 18575783)
- N-(oxo-5,6-dihydrophenanthridin-2-yl)-N,N-dimethylacetamide hydrochloride inhibits the reaction [3-(4-Amino-5-cyclopropylpyrimidine-2-yl)-1-(2-fluorobenzyl)-1H-pyrazolo(3,4-b)pyridine results in increased positive regulation of blood vessel endothelial cell migration], in Human Umbilical Vein Endothelial Cells (PMID 18575783)
- 3-(4-Amino-5-cyclopropylpyrimidine-2-yl)-1-(2-fluorobenzyl)-1H-pyrazolo(3,4-b)pyridine results in increased positive regulation of guanylate cyclase activity, in Human Umbilical Vein Endothelial Cells (PMID 18575783)
- [dicyanocobinamide co-treated with 3-(4-Amino-5-cyclopropylpyrimidine-2-yl)-1-(2-fluorobenzyl)-1H-pyrazolo(3,4-b)pyridine] results in increased positive regulation of guanylate cyclase activity, in Mammary Glands, Human, Cell Line, Tumor (PMID 22171090)
